# Zur regulon

Organism: Pediococcus pentosaceus ATCC 25745
Source: RegPrecise 3
Regulator type: Transcription factor
Regulation mode: repressor
Size: 4 genes in 2 operons
Method: comparative genomics reconstruction; positions are relative to the first gene's start codon

Regulated operons:
Operon znuA-znuC-znuB
  Site: TAAATAGTAATTATTACTCTTTA at -33 (score 6.9)
  znuA (PEPE_0289): Zinc ABC transporter, substrate-binding protein
  znuC (PEPE_0290): Zinc ABC transporter, ATP-binding protein
  znuB (PEPE_0291): Zinc ABC transporter, permease protein
Operon zur
  Site: TAAAACGTAATGATTACTATTTA at -36 (score 7.3)
  zur (PEPE_0386): Zinc homeostasis transcriptional regulator Zur, Fur family

Biological process: Zinc homeostasis
Effector: Zinc ion, (Zn2+)
Regulator family: FUR
Regulator locus tag: PEPE_0386
Regulog: Zur - Lactobacillaceae
